Reaction: Extracellular lipopolysaccharide group O:44 with a very long O antigen polysaccharide + undecaprenyl diphosphate = Periplasmic O antigen group O:44 polysaccharide with a very long chain length (100 repeat units) + Core oligosaccharide lipid A
Not balanced or not checked.
Compounds:
- Extracellular lipopolysaccharide group O:44 with a very long O antigen polysaccharide (MNXM1092137; biggM:LPS44_VL)
- undecaprenyl diphosphate (MNXM1364680; chebi:53042), C55H92O7P2, charge 0, SMILES CC(C)=CCCC(C)=CCCC(C)=CCCC(C)=CCCC(C)=CCCC(C)=CCCC(C)=CCCC(C)=CCCC(C)=CCCC(C)=CCCC(C)=CCOP(=O)(O)OP(=O)(O)O
- Periplasmic O antigen group O:44 polysaccharide with a very long chain length (100 repeat units) (MNXM1092345; biggM:OA44_VL)
- Core oligosaccharide lipid A (MNXM47647; biggM:colipa), C176H307N2O100P4, charge -7, SMILES CCCCCCCCCCCCCC(=O)OC(CCCCCCCCCCC)CC(=O)OC1C(NC(=O)CC(CCCCCCCCCCC)OC(=O)CCCCCCCCCCC)C(OCC2OC(OP(=O)([O-])O)C(NC(=O)CC(O)CCCCCCCCCCC)C(OC(=O)CC(O)CCCCCCCCCCC)C2O)OC(COC2(C(=O)[O-])CC(OC3(C(=O)[O-])CC(OC4(C(=O)[O-])CC(O)C(O)C(C(O)CO)O4)C(OC4OC(C)C(O)C(O)C4O)C(C(O)CO)O3)C(OC3OC(C(O)CO)C(OP(=O)([O-])O)C(OC4OC(C(O)COC5OC(C(O)CO)C(O)C(O)C5O)C(OP(=O)([O-])O)C(OC5OC(COC6OC(CO)C(O)C(O)C6O)C(O)C(OC6OC(CO)C(O)C(O)C6OC6OC(COC7OC(C(O)CO)C(O)C(O)C7O)C(O)C(O)C6O)C5O)C4O)C3O)C(C(O)CO)O2)C1OP(=O)([O-])O

The same reaction in each source database:
- BiGG: H+ + Undecaprenyl diphosphate + Extracellular lipopolysaccharide group O:44 with a very long O antigen polysaccharide = Core oligosaccharide lipid A + Periplasmic O antigen group O:44 polysaccharide with a very long chain length (100 repeat units)

Names: Very long O-antigen consisting of 100 repeat units group O:44 to lipopolysaccharide ligase

Source identifiers: BiGG OA44LVL
MetaNetX MNXR159963
